Betaine biosynthesis via choline pathway in Escherichia coli (strain UTI89 / UPEC)

Class: Amine and polyamine biosynthesis

Regulator: HTH-type transcriptional regulator BetI, gene betI (UTI89_C0342), UniProt Q1RFM1
  Function: Repressor involved in the biosynthesis of the osmoprotectant glycine betaine. It represses transcription of the choline transporter BetT and the genes of BetAB involved in the synthesis of glycine betaine (By similarity).

Sub-pathway: betaine aldehyde from choline (cytochrome c reductase route)
Step 1 of 1: Oxygen-dependent choline dehydrogenase, gene betA (UTI89_C0340), UniProt Q1RFM3, EC 1.1.99.1, 1.2.1.8
  choline + A = betaine aldehyde + AH2 [RHEA:17433]
  betaine aldehyde + NAD(+) + H2O = glycine betaine + NADH + 2 H(+) [RHEA:15305]
  Cofactors: FAD
  Evidence for the pathway: by sequence model
